MIR4787 (Homo sapiens): relations recorded in Comparative Toxicogenomics Database

MIR4787 is affected by 17beta-estradiol [PMID 30328349]; decabromodiphenyl ether [PMID 34166751]; progesterone [PMID 30328349]; sodium arsenite [PMID 29207610].